Endocytic control of growth factor signalling: multivesicular bodies as signalling organelles
Endocytic control of growth factor signalling: multivesicular bodies as signalling organelles. Radek Dobrowolski, et al. Nat Rev Mol Cell Biol. ;13(1):53-60. PMC3374592, F1

There are three major models for the crosstalk between endocytosis and cell signalling. a | Downregulation of signals through the degradation of receptor complexes. Receptor Tyr kinases (RTKs) and G protein-coupled receptors (GPCRs) signal at the plasma membrane through their effectors, such as SRC (for RTKs) and β-arrestin or activated G proteins (for GPCRs), which are then released as the receptors become internalized into early endosomes that undergo acidification. After trafficking of receptors into the intraluminal vesicles (ILVs) of multivesicular endosomes, these organelles fuse with lysosomes and the receptors are degraded. b | The mitogen-activated protein kinase (MAPK) pathway provides an example in which signalling downstream of RTKs or GPCRs can be maintained by early endosomes. The signal is generated at the plasma membrane and continues signalling in early endosomes through formation of RAS–RAF–MEK–ERK (RAS–RAF–MAPK/ERK kinase (also known as MAPKK)–extracellular signal-regulated kinase) complexes bound to the growth factor receptor-bound 2 (GRB2) adaptor for RTKs or β-arrestin for GPCRs. Activated ERK is released from the endosome and translocates to the nucleus to phosphorylate its targets. c | For signalling downstream of transforming growth factor-β receptor (TGFβR), as well as other receptors, the signal is actually generated on signalling endosomes. The ligand-bound TGFβR is internalized into endosomes upon phosphorylation of its cytoplasmic tail. SMAD anchor for receptor activation (SARA) is an FYVE domain (phosphatidylinositol-3-phosphate-binding) protein that recognizes this activated receptor and recruits the SMAD2 transcription factor to signalling endosomes. Phosphorylated SMAD2 is then released, entering the nucleus to promote transcriptional activation.

Automatic matches of the figure's words to Homo sapiens gene names (unchecked): SRC, GRB2, MYC
